ML 7
Sus scrofa, Comparative Toxicogenomics Database, MeSH C070571

ML 7 results in decreased phosphorylation of protein:
- MYL9 (PMID 10942722)

Interactions in context:
- [ML 7 results in decreased activity of MYLK protein] which results in decreased uptake of Calcium (PMID 9506478)
